Pathway: dTTP biosynthesis
Organism: Deinococcus deserti (strain DSM 17065 / CIP 109153 / LMG 22923 / VCD115)

Class: Pyrimidine metabolism

Member: Thymidylate synthase, gene thyA (Deide_23040), UniProt C1D070, EC 2.1.1.45
  dUMP + (6R)-5,10-methylene-5,6,7,8-tetrahydrofolate = 7,8-dihydrofolate + dTMP [RHEA:12104]
  Location: Cytoplasm
  Function: Catalyzes the reductive methylation of 2'-deoxyuridine-5'-monophosphate (dUMP) to 2'-deoxythymidine-5'-monophosphate (dTMP) while utilizing 5,10-methylenetetrahydrofolate (mTHF) as the methyl donor and reductant in the reaction, yielding dihydrofolate (DHF) as a by-product. This enzymatic reaction provides an intracellular de novo source of dTMP, an essential precursor for DNA biosynthesis.
  Evidence for the pathway: by sequence model
